Reactive Oxygen Species (part 17 of 19)
Homo sapiens, Comparative Toxicogenomics Database, MeSH D017382

- phenanthrene promotes the reaction [[fluorene affects reactive oxygen species metabolic process] which results in increased abundance of Reactive Oxygen Species], in A549 Cells, Intracellular Space (PMID 32856796)
- [Phenylmercuric Acetate affects reactive oxygen species metabolic process] which results in increased abundance of Reactive Oxygen Species, in Kidney Tubules, Proximal, Cell Line (PMID 31686351)
- [phenyl-N-tert-butylnitrone affects reactive oxygen species metabolic process] which results in decreased abundance of Reactive Oxygen Species, in Kidney Tubules, Proximal, Cell Line, Intracellular Space (PMID 34333021)
- phenyl-N-tert-butylnitrone inhibits the reaction [[Calcium Oxalate affects reactive oxygen species metabolic process] which results in increased abundance of Reactive Oxygen Species], in Kidney Tubules, Proximal, Cell Line, Intracellular Space (PMID 34333021)
- Phloretin inhibits the reaction [SYT1 protein inhibits the reaction [[Paraquat results in increased reactive oxygen species metabolic process] which results in increased abundance of Reactive Oxygen Species]], in Kidney Tubules, Proximal, Cell Line, Transformed (PMID 39059605)
- PHLPP1 protein inhibits the reaction [FBXO22 protein inhibits the reaction [[Rotenone affects reactive oxygen species metabolic process] which results in increased abundance of Reactive Oxygen Species]], in Neurons, Cell Line, Tumor (PMID 34182063)
- Phosphocreatine inhibits the reaction [[Hydrogen Peroxide affects reactive oxygen species metabolic process] which results in increased abundance of Reactive Oxygen Species], in Human Umbilical Vein Endothelial Cells, Intracellular Space (PMID 37648050)
- Phytic Acid inhibits the reaction [[Glucose affects reactive oxygen species metabolic process] which results in increased abundance of Reactive Oxygen Species], in Bone Marrow, Stem Cells, Cells, Cultured (PMID 38000455)
- [phytosphingosine affects reactive oxygen species metabolic process] which results in increased abundance of Reactive Oxygen Species, in A549 Cells, Intracellular Space (PMID 37956922)
- pifithrin inhibits the reaction [[di-n-propyldithiocarbamate affects reactive oxygen species metabolic process] which results in increased abundance of Reactive Oxygen Species], in Stomach, Cell Line, Tumor (PMID 32687844)
- pimagedine inhibits the reaction [[Pyruvaldehyde affects reactive oxygen species metabolic process] which results in increased abundance of Reactive Oxygen Species], in Human Umbilical Vein Endothelial Cells, Intracellular Space (PMID 33930484)
- PINK1 protein affects the reaction [[Oleic Acid affects reactive oxygen species metabolic process] which results in increased abundance of Reactive Oxygen Species], in Hep G2 Cells (PMID 36592823)
- [piperlongumine affects reactive oxygen species metabolic process] which results in increased abundance of Reactive Oxygen Species, in Bone and Bones, Cell Line, Tumor, Intracellular Space (PMID 35085581)
- [piperlongumine affects reactive oxygen species metabolic process] which results in increased abundance of Reactive Oxygen Species, in Esophagus, Cell Line, Tumor, Heterografts (PMID 38242274)
- [piperlongumine affects reactive oxygen species metabolic process] which results in increased abundance of Reactive Oxygen Species, in Esophagus, Cell Line, Tumor (PMID 38242274)
- [Plant Extracts affects reactive oxygen species metabolic process] which affects the abundance of Reactive Oxygen Species, in Endothelial Cells, Cell Line, Intracellular Space (PMID 34015425)
- [[Plant Extracts co-treated with beauvericin] affects reactive oxygen species metabolic process] which results in increased abundance of Reactive Oxygen Species, in Endothelial Cells, Cell Line, Intracellular Space (PMID 34015425)
- [[Plant Extracts co-treated with ochratoxin A] affects reactive oxygen species metabolic process] which results in decreased abundance of Reactive Oxygen Species, in Endothelial Cells, Cell Line, Intracellular Space (PMID 34015425)
- [[Plant Extracts co-treated with ochratoxin A co-treated with Zearalenone] affects reactive oxygen species metabolic process] which results in increased abundance of Reactive Oxygen Species, in Endothelial Cells, Cell Line, Intracellular Space (PMID 34015425)
- [[Plant Extracts co-treated with ochratoxin A co-treated with Zearalenone co-treated with beauvericin] affects reactive oxygen species metabolic process] which results in increased abundance of Reactive Oxygen Species, in Endothelial Cells, Cell Line, Intracellular Space (PMID 34015425)
- [[Plant Extracts co-treated with Zearalenone] affects reactive oxygen species metabolic process] which results in increased abundance of Reactive Oxygen Species, in Endothelial Cells, Cell Line, Intracellular Space (PMID 34015425)
- [[Plant Extracts results in increased abundance of Hydrogen Cyanide] which affects reactive oxygen species metabolic process] which results in increased abundance of Reactive Oxygen Species, in A549 Cells, Intracellular Space (PMID 34740671)
- polyethylene glycol loxenatide inhibits the reaction [[Glucose affects reactive oxygen species metabolic process] which results in increased abundance of Reactive Oxygen Species], in Endothelial Progenitor Cells, Cells, Cultured (PMID 37417536)
- [polyphyllin I affects reactive oxygen species metabolic process] which results in increased abundance of Reactive Oxygen Species, in Hep G2 Cells, Intracellular Space (PMID 32208876)
- [[[Polystyrenes results in increased abundance of Microplastics] which results in increased susceptibility to Arsenic] which results in increased reactive oxygen species metabolic process] which results in increased abundance of Reactive Oxygen Species, in Liver, Epithelial Cells, Cell Line, Transformed (PMID 38065500)
- PPARGC1A protein affects the reaction [[[Glucose co-treated with Palmitic Acid] results in increased reactive oxygen species metabolic process] which results in increased abundance of Reactive Oxygen Species], in Kidney Tubules, Proximal, Cell Line, Transformed (PMID 39265716)
- PPARGC1A protein affects the reaction [SRT1720 inhibits the reaction [[Cisplatin affects reactive oxygen species metabolic process] which results in increased abundance of Reactive Oxygen Species]], in Chondrocytes, Cell Line, Transformed (PMID 37497868)
- PRDX6 protein inhibits the reaction [[Hydrogen Peroxide affects reactive oxygen species metabolic process] which results in increased abundance of Reactive Oxygen Species], in Hippocampus, Cell Line, Transformed (PMID 26447207)
- PRDX6 protein inhibits the reaction [[Paraquat affects reactive oxygen species metabolic process] which results in decreased abundance of Reactive Oxygen Species], in Cerebral Cortex, Neurons, Cells, Cultured (PMID 26447207)
- PRDX6 protein inhibits the reaction [[Paraquat affects reactive oxygen species metabolic process] which results in increased abundance of Reactive Oxygen Species], in Hippocampus, Cell Line, Transformed (PMID 26447207)
- [PRKD2 protein affects reactive oxygen species metabolic process] which results in decreased abundance of Reactive Oxygen Species, in Lung, Cell Line, Tumor (PMID 37951334)
- PRKD2 protein affects the reaction [[erastin affects reactive oxygen species metabolic process] which results in increased abundance of Reactive Oxygen Species], in A549 Cells (PMID 37951334)
- PRKD2 protein affects the reaction [[erastin affects reactive oxygen species metabolic process] which results in increased abundance of Reactive Oxygen Species], in Lung, Cell Line, Tumor (PMID 37951334)
- PRKD2 protein inhibits the reaction [[erastin affects reactive oxygen species metabolic process] which results in increased abundance of Reactive Oxygen Species], in Lung, Cell Line, Tumor (PMID 37951334)
- [[Probenecid analog co-treated with Vinblastine] results in increased reactive oxygen species metabolic process] which results in increased abundance of Reactive Oxygen Species, in MCF-7 Cells (PMID 38101600)
- [Probenecid analog results in increased reactive oxygen species metabolic process] which results in increased abundance of Reactive Oxygen Species, in MCF-7 Cells (PMID 38101600)
- [Probenecid analog results in increased reactive oxygen species metabolic process] which results in increased abundance of Reactive Oxygen Species, in MDA-MB-231 Cells (PMID 38101600)
- Propolis inhibits the reaction [[4-biphenylamine affects reactive oxygen species metabolic process] which results in increased abundance of Reactive Oxygen Species], in Hep G2 Cells (PMID 33847444)
- Propolis inhibits the reaction [[Hydrogen Peroxide affects reactive oxygen species metabolic process] which results in increased abundance of Reactive Oxygen Species], in Hep G2 Cells (PMID 33847444)
- pterostilbene inhibits the reaction [[Ethanol affects reactive oxygen species metabolic process] which results in increased abundance of Reactive Oxygen Species], in Hepatocytes, Cell Line, Transformed (PMID 34474091)
- pterostilbene inhibits the reaction [[Pyruvaldehyde affects reactive oxygen species metabolic process] which results in increased abundance of Reactive Oxygen Species], in Human Umbilical Vein Endothelial Cells, Intracellular Space (PMID 33930484)
- pterostilbene inhibits the reaction [[sodium arsenite affects reactive oxygen species metabolic process] which results in increased abundance of Reactive Oxygen Species], in HaCaT Cells, Intracellular Space (PMID 31139082)
- PTGFR protein affects the reaction [fluprostenol inhibits the reaction [[Oxidopamine affects reactive oxygen species metabolic process] which results in increased abundance of Reactive Oxygen Species]], in Neurons, Cell Line, Tumor, Intracellular Space (PMID 33486071)
- PTPN4 protein affects the reaction [[crocin affects reactive oxygen species metabolic process] which results in increased abundance of Reactive Oxygen Species], in Thyroid Gland, Cell Line, Tumor, Intracellular Space (PMID 35085590)
- [punicalagin affects reactive oxygen species metabolic process] which results in increased abundance of Reactive Oxygen Species, in A549 Cells (PMID 33720461)
- [purpurin anthraquinone affects reactive oxygen species metabolic process] which results in increased abundance of Reactive Oxygen Species, in HCT116 Cells (PMID 33368780)
- pyrazole promotes the reaction [[triptolide results in increased reactive oxygen species metabolic process] which results in increased abundance of Reactive Oxygen Species], in Hepatocytes, Cell Line, Transformed (PMID 34758665)
- [Pyruvaldehyde affects reactive oxygen species metabolic process] which results in increased abundance of Reactive Oxygen Species, in Human Umbilical Vein Endothelial Cells, Intracellular Space (PMID 33930484)
- [Pyruvaldehyde affects reactive oxygen species metabolic process] which results in increased abundance of Reactive Oxygen Species, in Mesenchymal Stem Cells, Neurons, Cells, Cultured, Intracellular Space (PMID 37431083)
- [[Pyruvaldehyde co-treated with ALB protein] affects reactive oxygen species metabolic process] which results in increased abundance of Reactive Oxygen Species, in Myocytes, Cardiac, Cell Line, Transformed (PMID 38372178)
- [Pyruvic Acid co-treated with Uridine co-treated with Ethidium] inhibits the reaction [Rotenone inhibits the reaction [[arsenite affects reactive oxygen species metabolic process] which results in increased abundance of Reactive Oxygen Species]], in U937 Cells (PMID 37659621)
- qidan inhibits the reaction [[Oleic Acid affects reactive oxygen species metabolic process] which results in increased abundance of Reactive Oxygen Species], in Hep G2 Cells (PMID 36592823)
- [Quercetin affects reactive oxygen species metabolic process] which affects the abundance of Reactive Oxygen Species, in MCF-7 Cells (PMID 32530119)
- Quercetin inhibits the reaction [[Lipopolysaccharides affects reactive oxygen species metabolic process] which results in increased abundance of Reactive Oxygen Species], in Chondrocytes, Cell Line, Transformed (PMID 34791735)
- Quercetin inhibits the reaction [[TNF protein results in increased reactive oxygen species metabolic process] which results in increased abundance of Reactive Oxygen Species], in Dermis, Fibroblasts, Cells, Cultured, Intracellular Space (PMID 39127184)
- [Quercetin results in increased reactive oxygen species metabolic process] which results in increased abundance of Reactive Oxygen Species, in Tongue, Cell Line, Tumor (PMID 40009568)
- [Quinacrine affects reactive oxygen species metabolic process] which results in increased abundance of Reactive Oxygen Species, in Brain, Cell Line, Tumor, Intracellular Space (PMID 35724837)
- [quinone affects reactive oxygen species metabolic process] which results in increased abundance of Reactive Oxygen Species, in K562 Cells, Intracellular Space (PMID 32478940)
- [racecadotril affects reactive oxygen species metabolic process] which results in decreased abundance of Reactive Oxygen Species, in Neurons, Cell Line, Tumor (PMID 34748853)
- RBM3 protein affects the reaction [MZF1 protein inhibits the reaction [[Rotenone affects reactive oxygen species metabolic process] which results in increased abundance of Reactive Oxygen Species]], in Neurons, Cell Line, Tumor (PMID 34602532)
- RBM3 protein affects the reaction [[Rotenone affects reactive oxygen species metabolic process] which results in increased abundance of Reactive Oxygen Species], in Neurons, Cell Line, Tumor (PMID 34602532)
- RELA protein affects the reaction [[Particulate Matter affects reactive oxygen species metabolic process] which results in increased abundance of Reactive Oxygen Species], in Cornea, Epithelial Cells, Cell Line (PMID 36786954)
- [remdesivir affects reactive oxygen species metabolic process] which results in increased abundance of Reactive Oxygen Species, in Ovary, Cell Line, Tumor, Intracellular Space (PMID 35417658)
- [resorcinol analog affects reactive oxygen species metabolic process] which results in increased abundance of Reactive Oxygen Species, in Mammary Glands, Human, Cell Line, Tumor (PMID 24910342)
- Resveratrol inhibits the reaction [[Benzo(a)pyrene affects reactive oxygen species metabolic process] which results in increased abundance of Reactive Oxygen Species], in Lung, Epithelial Cells, Cell Line, Intracellular Space (PMID 33421718)
- Resveratrol inhibits the reaction [[Benzo(a)pyrene affects reactive oxygen species metabolic process] which results in increased abundance of Reactive Oxygen Species], in Lung, Epithelial Cells, Cell Line, Mitochondria (PMID 33421718)
- Resveratrol inhibits the reaction [[[nickel chloride results in increased abundance of Nickel] which affects reactive oxygen species metabolic process] which results in increased abundance of Reactive Oxygen Species], in Bronchi, Epithelial Cells, Cell Line, Intracellular Space (PMID 31943712)
- Resveratrol inhibits the reaction [[Particulate Matter affects reactive oxygen species metabolic process] which results in increased abundance of Reactive Oxygen Species], in Bronchi, Epithelial Cells, Cell Line (PMID 29781141)
- RIPK3 protein inhibits the reaction [pterostilbene inhibits the reaction [[Ethanol affects reactive oxygen species metabolic process] which results in increased abundance of Reactive Oxygen Species]], in Hepatocytes, Cell Line, Transformed (PMID 34474091)
- risuteganib inhibits the reaction [[hydroquinone affects reactive oxygen species metabolic process] which results in increased abundance of Reactive Oxygen Species], in Retinal Pigment Epithelium, Cells, Cultured (PMID 32818234)
- RNF31 protein affects the reaction [[Lipopolysaccharides affects reactive oxygen species metabolic process] which results in increased abundance of Reactive Oxygen Species], in Liver, Cell Line (PMID 34416243)
- RNF31 protein inhibits the reaction [TNFAIP3 protein inhibits the reaction [[Lipopolysaccharides affects reactive oxygen species metabolic process] which results in increased abundance of Reactive Oxygen Species]], in Liver, Cell Line (PMID 34416243)
- RNF31 protein promotes the reaction [[Lipopolysaccharides affects reactive oxygen species metabolic process] which results in increased abundance of Reactive Oxygen Species], in Liver, Cell Line (PMID 34416243)
- Roflumilast inhibits the reaction [[TGFB1 protein results in increased reactive oxygen species metabolic process] which results in increased abundance of Reactive Oxygen Species], in Dermis, Fibroblasts, Cells, Cultured (PMID 39197814)
- [[Ropivacaine co-treated with Cisplatin] results in increased reactive oxygen species metabolic process] which results in increased abundance of Reactive Oxygen Species, in Colon, Cell Line, Tumor (PMID 39053794)
- Ropivacaine promotes the reaction [[Cisplatin results in increased reactive oxygen species metabolic process] which results in increased abundance of Reactive Oxygen Species], in Colon, Cell Line, Tumor (PMID 39053794)
- [Ropivacaine results in increased reactive oxygen species metabolic process] which results in increased abundance of Reactive Oxygen Species, in Ovary, Cell Line, Tumor (PMID 36124980)
- [[Ropivacaine results in increased susceptibility to Cisplatin] which results in increased reactive oxygen species metabolic process] which results in increased abundance of Reactive Oxygen Species, in Colon, Cell Line, Tumor (PMID 39053794)
- [[rosamultin results in decreased response to X-ray] which results in decreased reactive oxygen species metabolic process] which results in decreased abundance of Reactive Oxygen Species, in Intestines, Epithelial Cells, Cell Line, Intracellular Space (PMID 38484825)
- Rosiglitazone inhibits the reaction [[Cisplatin affects reactive oxygen species metabolic process] which results in increased abundance of Reactive Oxygen Species], in Granulosa Cells, Cell Line, Tumor (PMID 38056807)
- Rosiglitazone inhibits the reaction [[sodium arsenite affects reactive oxygen species metabolic process] which results in increased abundance of Reactive Oxygen Species], in Fetus, Hepatocytes, Cell Line (PMID 32593899)
- [Rosmarinic Acid affects reactive oxygen species metabolic process] which results in decreased abundance of Reactive Oxygen Species, in Skin, Cell Line, Tumor, Intracellular Space (PMID 36863647)
- [Rosmarinic Acid affects reactive oxygen species metabolic process] which results in decreased abundance of Reactive Oxygen Species, in Skin, Cell Line, Tumor, Extracellular Space (PMID 36863647)
- [Rotenone affects reactive oxygen species metabolic process] which results in increased abundance of Reactive Oxygen Species, in Placenta, Cell Line, Tumor, Trophoblasts, Intracellular Space (PMID 32092105)
- [Rotenone affects reactive oxygen species metabolic process] which results in increased abundance of Reactive Oxygen Species, in Neurons, Cell Line, Tumor (PMID 34182063, 34602532)
- [Rotenone affects reactive oxygen species metabolic process] which results in increased abundance of Reactive Oxygen Species, in THP-1 Cells (PMID 36446982)
- [[Rotenone co-treated with chromium hexavalent ion] affects reactive oxygen species metabolic process] which results in increased abundance of Reactive Oxygen Species, in HeLa Cells (PMID 24732427)
- Rotenone inhibits the reaction [[arsenite affects reactive oxygen species metabolic process] which results in increased abundance of Reactive Oxygen Species], in U937 Cells (PMID 37659621)
- Rotenone inhibits the reaction [[evodiamine affects reactive oxygen species metabolic process] which results in increased abundance of Reactive Oxygen Species], in Stomach, Cell Line, Tumor, Intracellular Space (PMID 34808100)
- [RSL3 compound results in increased reactive oxygen species metabolic process] which results in increased abundance of Reactive Oxygen Species, in Tongue, Cell Line, Tumor (PMID 40009568)
- Ru 360 inhibits the reaction [[[Adenosine Triphosphate co-treated with [sodium arsenite results in increased abundance of arsenite]] affects reactive oxygen species metabolic process] which results in increased abundance of Reactive Oxygen Species], in HeLa Cells, Mitochondria (PMID 34453993)
- Ru 360 inhibits the reaction [[[Adenosine Triphosphate co-treated with [sodium arsenite results in increased abundance of arsenite]] affects reactive oxygen species metabolic process] which results in increased abundance of Reactive Oxygen Species], in U937 Cells, Mitochondria (PMID 34453993)
- Ru 360 inhibits the reaction [[[sodium arsenite results in increased abundance of arsenite] which affects reactive oxygen species metabolic process] which results in increased abundance of Reactive Oxygen Species], in U937 Cells, Intracellular Space (PMID 34453993)
- Ru 360 inhibits the reaction [[[sodium arsenite results in increased abundance of arsenite] which affects reactive oxygen species metabolic process] which results in increased abundance of Reactive Oxygen Species], in U937 Cells, Mitochondria (PMID 34453993)
- [rubimaillin affects reactive oxygen species metabolic process] which results in increased abundance of Reactive Oxygen Species, in Hep G2 Cells (PMID 35007525)
- ruscogenin inhibits the reaction [[piperlongumine affects reactive oxygen species metabolic process] which results in increased abundance of Reactive Oxygen Species], in Esophagus, Cell Line, Tumor (PMID 38242274)
- [[Rutin affects the susceptibility to Hydrogen Peroxide] which affects reactive oxygen species metabolic process] which results in decreased abundance of Reactive Oxygen Species, in Jurkat Cells (PMID 38555047)
- Rutin inhibits the reaction [[Cisplatin affects reactive oxygen species metabolic process] which results in increased abundance of Reactive Oxygen Species], in Mesangial Cells, Cells, Cultured, Intracellular Space (PMID 29962303)
- Rutin inhibits the reaction [[[lead acetate results in increased abundance of Lead] which results in increased reactive oxygen species metabolic process] which results in increased abundance of Reactive Oxygen Species], in Neurons, Cell Line, Tumor, Intracellular Space (PMID 39032614)
- Ryanodine inhibits the reaction [[arsenite affects reactive oxygen species metabolic process] which results in increased abundance of Reactive Oxygen Species], in U937 Cells, Mitochondria (PMID 35964836)
- Ryanodine inhibits the reaction [[[arsenite co-treated with Caffeine] affects reactive oxygen species metabolic process] which results in increased abundance of Reactive Oxygen Species], in U937 Cells, Mitochondria (PMID 35964836)
- Ryanodine inhibits the reaction [[[sodium arsenite results in increased abundance of arsenite] which affects reactive oxygen species metabolic process] which results in increased abundance of Reactive Oxygen Species], in U937 Cells, Intracellular Space (PMID 34453993)
- Ryanodine inhibits the reaction [[[sodium arsenite results in increased abundance of arsenite] which affects reactive oxygen species metabolic process] which results in increased abundance of Reactive Oxygen Species], in U937 Cells, Mitochondria (PMID 34453993)
- [Saccharin affects reactive oxygen species metabolic process] which results in decreased abundance of Reactive Oxygen Species, in Neurons, Cell Line, Tumor (PMID 34748853)
- [saikosaponin D affects reactive oxygen species metabolic process] which results in increased abundance of Reactive Oxygen Species, in Endometrium, Cell Line, Tumor (PMID 37209937)
- [saikosaponin D affects reactive oxygen species metabolic process] which results in increased abundance of Reactive Oxygen Species, in A549 Cells, Intracellular Space (PMID 37393521)
- [saikosaponin D affects reactive oxygen species metabolic process] which results in increased abundance of Reactive Oxygen Species, in Lung, Epithelial Cells, Cell Line, Tumor, Intracellular Space (PMID 37393521)
- [salinomycin affects reactive oxygen species metabolic process] which results in increased abundance of Reactive Oxygen Species, in MCF-7 Cells, Intracellular Space (PMID 35914560)
- S-allylcysteine inhibits the reaction [[hydroquinone affects reactive oxygen species metabolic process] which results in increased abundance of Reactive Oxygen Species], in Retinal Pigment Epithelium, Cell Line (PMID 32141582)
- salvianolic acid A inhibits the reaction [[[sodium arsenite results in increased abundance of Arsenic] which results in increased reactive oxygen species metabolic process] which results in increased abundance of Reactive Oxygen Species], in Kidney, Cell Line, Transformed (PMID 37879473)
- salvianolic acid B inhibits the reaction [[[Air Pollutants results in increased abundance of Particulate Matter] which results in increased reactive oxygen species metabolic process] which results in increased abundance of Reactive Oxygen Species], in Bronchi, Epithelial Cells, Cell Line (PMID 35795853)
- salvianolic acid B inhibits the reaction [[tert-Butylhydroperoxide affects reactive oxygen species metabolic process] which results in increased abundance of Reactive Oxygen Species], in Endothelial Cells, Cell Line, Transformed (PMID 38272317)
- [sappanchalcone affects reactive oxygen species metabolic process] which results in increased abundance of Reactive Oxygen Species, in HCT116 Cells (PMID 32590072)
- [sappanchalcone affects reactive oxygen species metabolic process] which results in increased abundance of Reactive Oxygen Species, in Colon, Cell Line, Tumor (PMID 32590072)
- [sarpogrelate co-treated with Carbidopa] inhibits the reaction [[Cisplatin affects reactive oxygen species metabolic process] which results in increased abundance of Reactive Oxygen Species], in Kidney Tubules, Proximal, Cell Line, Intracellular Space (PMID 34560070)
- [sarpogrelate co-treated with Carbidopa] inhibits the reaction [[Cisplatin affects reactive oxygen species metabolic process] which results in increased abundance of Reactive Oxygen Species], in Kidney Tubules, Proximal, Cell Line, Mitochondria (PMID 34560070)
- sarpogrelate inhibits the reaction [[Carbon Tetrachloride affects reactive oxygen species metabolic process] which results in increased abundance of Reactive Oxygen Species], in Liver, Cell Line, Intracellular Space (PMID 35202708)
- sarpogrelate inhibits the reaction [[Cisplatin affects reactive oxygen species metabolic process] which results in increased abundance of Reactive Oxygen Species], in Kidney Tubules, Proximal, Cell Line, Intracellular Space (PMID 34560070)
- sarpogrelate inhibits the reaction [[Cisplatin affects reactive oxygen species metabolic process] which results in increased abundance of Reactive Oxygen Species], in Kidney Tubules, Proximal, Cell Line, Mitochondria (PMID 34560070)
- sarpogrelate promotes the reaction [Carbidopa inhibits the reaction [[Carbon Tetrachloride affects reactive oxygen species metabolic process] which results in increased abundance of Reactive Oxygen Species]], in Liver, Cell Line, Intracellular Space (PMID 35202708)
- sarpogrelate promotes the reaction [Clorgyline inhibits the reaction [[Carbon Tetrachloride affects reactive oxygen species metabolic process] which results in increased abundance of Reactive Oxygen Species]], in Liver, Cell Line, Intracellular Space (PMID 35202708)
- [Saxitoxin affects reactive oxygen species metabolic process] which results in increased abundance of Reactive Oxygen Species, in Brain, Astrocytes, Cells, Cultured (PMID 27796937)
- SB 203580 inhibits the reaction [[isoliensinine affects reactive oxygen species metabolic process] which results in increased abundance of Reactive Oxygen Species], in Breast, Cell Line, Tumor (PMID 26219228)
- [SBA-15 affects reactive oxygen species metabolic process] which results in increased abundance of Reactive Oxygen Species, in Human Umbilical Vein Endothelial Cells (PMID 33764655)
- [SBA-15 analog affects reactive oxygen species metabolic process] which results in increased abundance of Reactive Oxygen Species, in Human Umbilical Vein Endothelial Cells (PMID 33764655)
- schizandrin A inhibits the reaction [[Mycophenolic Acid affects reactive oxygen species metabolic process] which results in increased abundance of Reactive Oxygen Species], in Caco-2 Cells (PMID 35321622)
- [sclareol affects reactive oxygen species metabolic process] which results in increased abundance of Reactive Oxygen Species, in A549 Cells (PMID 37850667)
- Scopoletin inhibits the reaction [[Palmitic Acid affects reactive oxygen species metabolic process] which results in increased abundance of Reactive Oxygen Species], in Hep G2 Cells (PMID 34979142)
- [scutebarbatine A affects reactive oxygen species metabolic process] which results in increased abundance of Reactive Oxygen Species, in Breast, Cell Line, Tumor (PMID 37072049)
- [scutebarbatine A affects reactive oxygen species metabolic process] which results in increased abundance of Reactive Oxygen Species, in MCF-7 Cells (PMID 37072049)
- [semilicoisoflavone B results in increased reactive oxygen species metabolic process] which results in increased abundance of Reactive Oxygen Species, in Mouth, Cell Line, Tumor (PMID 36901935)
- SFPQ protein affects the reaction [[sodium arsenite affects reactive oxygen species metabolic process] which results in increased abundance of Reactive Oxygen Species], in Hepatocytes, Cell Line, Intracellular Space (PMID 32066060)
- SHC1 protein affects the reaction [[sodium arsenite affects reactive oxygen species metabolic process] which results in increased abundance of Reactive Oxygen Species], in HEK293 Cells, Intracellular Space (PMID 26537450)
